Organism: Homo sapiens
Source: CollecTRI2
Regulator class: DNA-binding transcription factor
Content: signed links from curated resources and from text mining of abstracts (ExTRI2); counts in brackets are statements of an increase or a decrease

Activated targets (6):
- CLN3 (CLN3 lysosomal/endosomal transmembrane protein, battenin): NTNU Curated; PMID 11839825
- GPER1 (G protein-coupled estrogen receptor 1): ExTRI2 (3 up, 0 down); PMID 30478301
- MAP2K7 (mitogen-activated protein kinase kinase 7): ExTRI2; PMID 27763636
- MAPK1 (mitogen-activated protein kinase 1): ExTRI2; PMID 27763636
- TERT (telomerase reverse transcriptase): NTNU Curated; PMID 20235149
- TGFBR2 (transforming growth factor beta receptor 2): ExTRI2 (2 up, 0 down); PMID 27763636

Repressed targets (6):
- MYOD1 (myogenic differentiation 1): GEREDB; PMID 20235149
- MYOG (myogenin): GEREDB; PMID 20235149
- NLRP1 (NLR family pyrin domain containing 1): ExTRI2; PMID 37859811
- NOD1 (nucleotide binding oligomerization domain containing 1): ExTRI2; PMID 37859811
- SOX2 (SRY-box transcription factor 2): ExTRI2 (0 up, 5 down); PMID 27626680, 35115495, 27329259, 31903174
- TGFB1 (transforming growth factor beta 1): ExTRI2 (0 up, 3 down); PMID 36934389

Targets with no sign in the literature, given a positive sign by the database's default rules (3):
- C1QBP (complement C1q binding protein): ExTRI2; PMID 26497555
- LEPR (leptin receptor): ExTRI2; PMID 35115495
- MAP1LC3A (microtubule associated protein 1 light chain 3 alpha): ExTRI2; PMID 25786368

Regulator: ZNF32 (zinc finger protein 32)
